Organism: Homo sapiens
Source: UniProt tissue, tissue

Members (8):
ASB10, CPAMD8, LOXL1, MYOC, TMEM98, TSPAN10, VSX1, WDR36

Category: Ciliary body